# chlorophyllide a hydrolase
KEGG ortholog K21058
Symbol: bciC
EC: 3.1.1.100

[Reactions catalysed]
* Chlorophyllide + H2O <=> 8-Ethyl-12-methyl-3-vinylbacteriochlorophyllide d + Methanol + CO2 (R09061)

[Pathways]
* Porphyrin metabolism (map00860)
* Biosynthesis of secondary metabolites (map01110)

[Functional classification]
* Enzymes > 3. Hydrolases > 3.1  Acting on ester bonds > 3.1.1  Carboxylic-ester hydrolases > 3.1.1.100  chlorophyllide a hydrolase

[References]
* Liu Z and Bryant DA. Identification of a gene essential for the first committed step in the biosynthesis of bacteriochlorophyll c. J Biol Chem 286:22393-402 (2011) doi:10.1074/jbc.M111.249433
